Enzyme: Transferred to 7.6.2.9
EC 3.6.3.32
Class: Hydrolases > Acting on acid anhydrides > Acting on acid anhydrides to catalyse transmembrane movement of substances

Comment:
Transferred entry: quaternary-amine-transporting ATPase. Now EC 7.6.2.9, quaternary-amine-transporting ATPase

History:
EC 3.6.3.32 created 2000, deleted 2018
